Regulon: UgtR regulon
Species: Thermotoga lettingae TMO
Database: RegPrecise 3
Biological process: Sugar utilization
Regulator family: RpiR
Regulator locus tag: Tlet_0083
Regulog: UgtR - Thermotogales
Regulator type: Transcription factor
Regulation mode: repressor
Size: 8 genes in 1 operons
Method: comparative genomics reconstruction; positions are relative to the first gene's start codon

Regulated operons:
- ugtE-ugtF-ugtG-ugtK-TM1231-TM1229-ugtR-TM1230. Site: GTAGAAAATTTTCctT at -65 (score 5.7). Genes: ugtE (Tlet_0089): hypothetical sugar ABC transporter, solute-binding protein UgtE; ugtF (Tlet_0088): hypothetical sugar ABC transporter, membrane protein UgtF; ugtG (Tlet_0087): hypothetical sugar ABC transporter, membrane protein UgtG; ugtK (Tlet_0086): hypothetical sugar ABC transporter, ATP-binding protein UgtK; TM1231 (Tlet_0085): alpha-mannosidase-related protein, family 38; TM1229 (Tlet_0084): glycosyl transferase family 2; ugtR (Tlet_0083): predicted sugar catabolic transcriptional regulator UgtR, RpiR family; TM1230 (Tlet_0082): glycosyl transferase group 1.
